Pathway figure: Hippo/YAP signaling pathway maintains the balance between cell proliferation and apoptosis
Paper: Yes-associated protein: A novel molecular target for the diagnosis, treatment and prognosis of hepatocellular carcinoma. Liang Shan, et al. Oncol Lett. 2017 Sep;14(3):3291-3296. PMC5587989, F1
Text mining of the figure suggests these Homo sapiens genes: MST1, LATS1, LATS2
Text mining of the figure suggests these Mus musculus genes: Mst1, Lats1, Lats2, Myc

Caption: Hippo/YAP signaling pathway maintains the balance between cell proliferation and apoptosis. YAP is a key factor downstream of the signaling pathway. Under physiological conditions, YAP is phosphorylated through a series of kinase cascades and is located in the cytoplasm. When MST1/2, hSAV1, MOB1 and LATS1/2 are inactivated or YAP is overexpressed, YAP is translocated into the nucleus and binds to TEAD. This in turn promotes the expression of a number of factors (cyclin E, CIAP1 and CTGF). This also promotes cell proliferation and inhibits apoptosis. CIAP1, cellular inhibitor of apoptosis protein 1; CREB, cyclic adenosine monophosphate response element-binding protein; CTGF, connective tissue growth factor; hSAV1, human salvador 1; LATS1/2, large tumor suppressor kinase 1/2; MOB1, mps 1 binder kinase activator-like 1; MST1/2, mammalian STE20-like kinase 1/2; se, serine; TEAD, TEA domain family member; YAP, yes-associated protein.
